MNXR180121: Alpha-glucose 6-phosphate:pi antiporter, chloroplast

Reaction: alpha-D-glucose 6-phosphate [side 1] + phosphate [side 2] = alpha-D-glucose 6-phosphate [side 2] + phosphate [side 1]
Mass and charge balanced. Transport between compartments.
Compounds:
- alpha-D-glucose 6-phosphate (MNXM1105855; chebi:58225), C6H11O9P, charge -2, SMILES O=P([O-])([O-])OC[C@H]1O[C@H](O)[C@H](O)[C@@H](O)[C@@H]1O
- phosphate (MNXM9; chebi:43474), HO4P, charge -2, SMILES [H]OP(=O)([O-])[O-]

The same reaction in each source database:
- BiGG G6PA_pi_th (Alpha-glucose 6-phosphate:pi antiporter, chloroplast): Phosphate [cytosol] + Alpha-D-glucose 6 phosphate [chloroplast] = Alpha-D-glucose 6 phosphate [cytosol] + Phosphate [chloroplast]
- ModelSEED rxn32224 (TR_met122_c_p_met1079_p_c): Phosphate [outside] + alpha-D-Glucose 6-phosphate [inside] = Phosphate [inside] + alpha-D-Glucose 6-phosphate [outside]
